EC 1.3.3.15: coproporphyrinogen III oxidase (coproporphyrin-forming) (BRENDA)
Reaction: Coproporphyrinogen III + 3 O2 = coproporphyrin III + 3 H2O2
Class: Oxidoreductases > Acting on the CH-CH group of donors > With oxygen as acceptor
Synonyms: coproporphyrinogen oxidase, hemY, PPO, proto'gen oxidase, protoporphyrinogen IX oxidase, protoporphyrinogen oxidase
KEGG pathways: Biosynthesis of secondary metabolites; Porphyrin metabolism
MetaCyc pathways: heme b biosynthesis IV (Gram-positive bacteria)

Protein:
- Bacillus subtilis, Staphylococcus aureus, Bacillus subtilis 3G18, Bacillus anthracis, Cutibacterium acnes, Staphylococcus aureus USA300, Staphylococcus epidermidis, Staphylococcus haemolyticus, Staphylococcus lugdunensis [Corrigall 1998, Hobbs 2016, Hansson 1992, Hansson 1994, Lobo 2015, Dailey 2015, Surdel 2017]
- A0A3M8V9D3; Staphylococcus aureus, Staphylococcus aureus USA300 [Klimka 2021]
- cgoX (P32397); Bacillus subtilis, Bacillus subtilis 168 [Qin 2010, Hansson 1997]
- K9Y873; Halothece sp. PCC7418 [Yoon 2019]
- Osc7112_3477 (K9VK16); Oscillatoria nigro-viridis, Oscillatoria nigro-viridis PCC7112 [Yoon 2019]

Natural substrates and products:
- coproporphyrinogen III + 3 O2 -> coproporphyrin III + 3 H2O2; Staphylococcus aureus, Staphylococcus aureus USA300, Bacillus subtilis, Staphylococcus epidermidis, Staphylococcus haemolyticus, Cutibacterium acnes, Bacillus anthracis, Staphylococcus lugdunensis [Klimka 2021, Surdel 2017]
- coproporphyrinogen III + O2 -> coproporphyrin III + H2O; Bacillus subtilis, Bacillus subtilis 168, Staphylococcus aureus, Bacillus subtilis 3G18 [Corrigall 1998, Qin 2010, Hobbs 2016, Hansson 1997, Hansson 1992, Lobo 2015, Dailey 2015]
- coproporphyrinogen III + O2 -> coproporphyrin III + H2O (12fold higher catalytic efficiency with coproporphyrinogen III compared to protoporphyrinogen as substrate); Bacillus subtilis, Bacillus subtilis 3G18 [Hansson 1994]
- mesoporphyrinogen IX + O2 -> mesoporphyrin IX + H2O; Bacillus subtilis [Corrigall 1998]
- protoporphyrinogen IX + 3 O2 -> protoporphyrin IX + 3 H2O2; Staphylococcus aureus, Staphylococcus aureus USA300 [Klimka 2021]
- protoporphyrinogen IX + O2 -> protoporphyrin IX + H2O; Bacillus subtilis, Bacillus subtilis 168, Staphylococcus aureus, Bacillus subtilis 3G18 [Corrigall 1998, Qin 2010, Hobbs 2016, Hansson 1992, Hansson 1994, Lobo 2015, Dailey 2015]
- protoporphyrinogen IX + O2 -> protoporphyrin IX + H2O (20fold lower activity with protoporphyrinogen IX compared to coproporphyrinogen III); Bacillus subtilis, Bacillus subtilis 168 [Hansson 1997]

Substrates and products:
- the enzyme cannot oxidize protoporphyrinogen IX; Staphylococcus aureus [Lobo 2015]
- the enzyme does not oxidize uroporphyrinogen III; Bacillus subtilis, Bacillus subtilis 3G18 [Hansson 1994]
- protoporphyrinogen IX + 3 O2 -> protoporphyrin IX + 3 H2O2; Oscillatoria nigro-viridis, Halothece sp. PCC7418, Oscillatoria nigro-viridis PCC7112 [Yoon 2019]

Cofactors:
- FAD; Bacillus subtilis, Staphylococcus aureus, Oscillatoria nigro-viridis, Halothece sp. PCC7418 [Corrigall 1998, Qin 2010, Hansson 1997, Lobo 2015, Yoon 2019]

Activators (+):
- 2-[3-(furan-2-yl)-1H-pyrazol-5-yl]naphthalen-1-ol (i.e. VU0038882); Bacillus subtilis, Staphylococcus epidermidis, Staphylococcus haemolyticus, Cutibacterium acnes, Bacillus anthracis, Staphylococcus lugdunensis [Surdel 2017]
- 2-[3-(furan-2-yl)-1H-pyrazol-5-yl]naphthalen-1-ol (i.e. VU0038882, 204.8% activity at 0.01 mM); Staphylococcus aureus [Surdel 2017]

Inhibitors (-):
- the enzyme exhibits resistence to acifluorfen; Staphylococcus aureus [Lobo 2015]
- the enzyme is not inhibited by the diphenyl ether herbicide acifluorfen at 0.1 mM; Bacillus subtilis [Corrigall 1998]
- acifluorfen; Bacillus subtilis [Qin 2010]
- bilirubin (competitive inhibitor); Bacillus subtilis [Corrigall 1998]
- Biliverdin (competitive inhibitor); Bacillus subtilis [Corrigall 1998]
- hemin (competitive inhibitor); Bacillus subtilis [Corrigall 1998]
- methylacifluorfen (weajk inhibition at 0.1 mM); Bacillus subtilis [Corrigall 1998]
- protoporphyrinogen IX (acts as a competitive inhibitor of the coproporphyrinogen III to coproporphyrin oxidase activity of HemY); Bacillus subtilis [Hansson 1994]
- saflufenacil; Halothece sp. PCC7418, Oscillatoria nigro-viridis [Yoon 2019]
- tiafenacil; Halothece sp. PCC7418, Oscillatoria nigro-viridis [Yoon 2019]

Ki:
- 0.0003 mM for protoporphyrinogen IX (at pH 7.2 and 30°C); Bacillus subtilis [Hansson 1994]
- 0.03774 mM for acifluorfen (wild type enzyme at pH 7.5, temperature not specified in the publication); Bacillus subtilis [Qin 2010]

IC50:
- 0.0000091 mM for tiafenacil (pH and temperature not specified in the publication); Halothece sp. PCC7418 [Yoon 2019]
- 0.000012 mM for saflufenacil (pH and temperature not specified in the publication); Halothece sp. PCC7418 [Yoon 2019]
- 0.000024 mM for tiafenacil (pH and temperature not specified in the publication); Oscillatoria nigro-viridis [Yoon 2019]
- 0.0000484 mM for saflufenacil (pH and temperature not specified in the publication); Oscillatoria nigro-viridis [Yoon 2019]

KM:
- 0.001 mM for protoporphyrinogen IX (at pH 8.7 and 37°C); Bacillus subtilis [Corrigall 1998]
- 0.00429 mM for mesoporphyrinogen IX (at pH 8.7 and 37°C); Bacillus subtilis [Corrigall 1998]
- 0.00529 mM for Coproporphyrinogen III (at pH 8.7 and 37°C); Bacillus subtilis [Corrigall 1998]
- 0.0067 mM for Coproporphyrinogen III (at pH 8.0 and 37°C); Staphylococcus aureus [Hobbs 2016]
- 0.0077 mM for protoporphyrinogen IX (pH and temperature not specified in the publication); Halothece sp. PCC7418 [Yoon 2019]
- 0.0091 mM for protoporphyrinogen IX (pH and temperature not specified in the publication); Oscillatoria nigro-viridis [Yoon 2019]

kcat:
- 0.252 s-1 for protoporphyrinogen IX (pH and temperature not specified in the publication); Oscillatoria nigro-viridis [Yoon 2019]
- 0.256 s-1 for protoporphyrinogen IX (pH and temperature not specified in the publication); Halothece sp. PCC7418 [Yoon 2019]
- 0.44 s-1 for protoporphyrinogen IX (at pH 8.0 and 37°C); Staphylococcus aureus [Hobbs 2016]
- 0.46 s-1 for Coproporphyrinogen III (at pH 8.0 and 37°C); Staphylococcus aureus [Hobbs 2016]

kcat/KM:
- 27.7 mM-1 s-1 for protoporphyrinogen IX (pH and temperature not specified in the publication); Oscillatoria nigro-viridis [Yoon 2019]
- 33.2 mM-1 s-1 for protoporphyrinogen IX (pH and temperature not specified in the publication); Halothece sp. PCC7418 [Yoon 2019]

Function:
- metabolism (the enzyme is involved in heme synthesis); Staphylococcus aureus [Klimka 2021]
- metabolism (the enzyme is required for a late step in protoheme IX synthesis); Bacillus subtilis [Hansson 1992]
- metabolism (the enzyme is required for heme biosynthesis); Staphylococcus aureus, Bacillus subtilis, Staphylococcus epidermidis, Staphylococcus haemolyticus, Cutibacterium acnes, Bacillus anthracis, Staphylococcus lugdunensis [Surdel 2017]

Localisation:
- membrane; Bacillus subtilis [Hansson 1994]
- soluble; Bacillus subtilis [Qin 2010]

Variants:
- F187W (the mutation inhibits the activation of the enzyme by VU0038882); Staphylococcus aureus [Surdel 2017]
- F227R (the mutant exhibits slight decrease in catalysis compared to the wild type enzyme); Bacillus subtilis [Qin 2010]
- I176A (the mutation leads to about 30fold decrease in catalytic efficiency compared to the wild type enzyme); Bacillus subtilis [Qin 2010]
- K71A (the mutation leads to about 50fold decrease in catalytic efficiency compared to the wild type enzyme); Bacillus subtilis [Qin 2010]
- M167F (the mutation inhibits the activation of the enzyme by VU0038882); Staphylococcus aureus [Surdel 2017]
- N186F (the mutant exhibits increased baseline activity relative to the wild type enzyme); Staphylococcus aureus [Surdel 2017]
- N186Y (the mutant exhibits increased baseline activity relative to the wild type enzyme); Staphylococcus aureus [Surdel 2017]
- P64A (the mutant exhibits a 14fold decrease in catalysis compared to the wild type enzyme); Bacillus subtilis [Qin 2010]
- T183K (the mutation does not restrict enzyme function. The mutant does not respond to VU0038882 at concentrations up to 0.01 mM); Staphylococcus aureus [Surdel 2017]
- Y366N (the mutation leads to about 100fold decrease in catalytic efficiency compared to the wild type enzyme); Bacillus subtilis [Qin 2010]

Subunits:
- x * 51203, calculated from amino acid sequence; Bacillus subtilis [Hansson 1994]
- x * 53000, SDS-PAGE; Bacillus subtilis [Hansson 1997, Hansson 1994]
- x * 56000, SDS-PAGE; Bacillus subtilis, Staphylococcus aureus [Corrigall 1998, Klimka 2021]
- monomer; Bacillus subtilis [Qin 2010]
- monomer (1 * 51100, calculated from amino acid sequence); Halothece sp. PCC7418 [Yoon 2019]
- monomer (1 * 52000, SDS-PAGE); Halothece sp. PCC7418 [Yoon 2019]
- monomer (1 * 53700, calculated from amino acid sequence); Oscillatoria nigro-viridis [Yoon 2019]
- monomer (1 * 54000, SDS-PAGE); Oscillatoria nigro-viridis [Yoon 2019]

Molecular weight:
- 53000 Da (x * 53000, SDS-PAGE); Bacillus subtilis [Hansson 1997, Hansson 1994]
- 56000 Da (x * 56000, SDS-PAGE); Bacillus subtilis [Corrigall 1998]

pH optimum:
- 8.7; Bacillus subtilis [Corrigall 1998]

pI:
- 7.5 (isoelectric focusing); Bacillus subtilis [Corrigall 1998]

Crystal structure:
- in complex with acifluorfen, sitting drop vapor diffusion method, using 2.4 M ammonium phosphate dibasic, 0.1 M Tris-HCl pH 7.5; Bacillus subtilis [Qin 2010]

Cloning:
- expressed in Arabidopsis thaliana and Escherichia coli strain BT3; Oscillatoria nigro-viridis, Halothece sp. PCC7418 [Yoon 2019]
- expressed in Escherichia coli BL21(DE3) cells; Bacillus subtilis, Staphylococcus aureus [Qin 2010, Hansson 1994, Klimka 2021]
- expressed in Escherichia coli BL21(DE3) pLysS cells; Staphylococcus aureus [Hobbs 2016]
- expressed in Escherichia coli BL21STAR DE3 pLysS cells; Staphylococcus aureus [Lobo 2015]
- the enzyme gene is fused in its 3'-end to a polynucleotide encoding six histidine residues and expressed in both Escherichia coli BL21(DE3) cells and Bacillus subtilis 168A cells; Bacillus subtilis [Hansson 1997]

Purification:
- cobalt chelate column chromatography; Staphylococcus aureus [Hobbs 2016]
- HisTrap column chromatography; Staphylococcus aureus [Klimka 2021]
- Ni-NTA column chromatography and S200 gel filtration; Bacillus subtilis [Qin 2010]
- Ni2+ affinity column chromatography; Bacillus subtilis [Corrigall 1998, Hansson 1997]
- Ni2+ Sepharose column chromatography; Staphylococcus aureus [Lobo 2015]

Names used:
- CgoX; Staphylococcus aureus [Klimka 2021]
- CgoX (formally known as HemY); Staphylococcus aureus, Bacillus subtilis, Staphylococcus epidermidis, Staphylococcus haemolyticus, Cutibacterium acnes, Bacillus anthracis, Staphylococcus lugdunensis [Surdel 2017]
- coproporphyrinogen III oxidase; Staphylococcus aureus [Klimka 2021]
- coproporphyrinogen oxidase; Bacillus subtilis [Dailey 2015]
- hemY; Bacillus subtilis, Staphylococcus aureus, Oscillatoria nigro-viridis, Halothece sp. PCC7418 [Corrigall 1998, Hobbs 2016, Hansson 1997, Hansson 1992, Hansson 1994, Lobo 2015, Dailey 2015, Klimka 2021, Yoon 2019]
- PPO; Bacillus subtilis, Oscillatoria nigro-viridis, Halothece sp. PCC7418 [Qin 2010, Yoon 2019]
- proto'gen oxidase; Staphylococcus aureus [Lobo 2015]
- protoporphyrinogen IX oxidase; Bacillus subtilis, Oscillatoria nigro-viridis, Halothece sp. PCC7418 [Qin 2010, Hansson 1997, Yoon 2019]
- protoporphyrinogen oxidase; Bacillus subtilis [Dailey 2015]

References:
[Corrigall 1998] Corrigall, A.V.; Siziba, K.B.; Maneli, M.H.; Shephard, E.G.; Ziman, M.; Dailey, T.A.; Dailey, H.A.; Kirsch, R.E.; Meissner, P.N. Purification of and kinetic studies on a cloned protoporphyrinogen oxidase from the aerobic bacterium Bacillus subtilis (1998), Arch. Biochem. Biophys., 358, 251-256.
[Qin 2010] Qin, X.; Sun, L.; Wen, X.; Yang, X.; Tan, Y.; Jin, H.; Cao, Q.; Zhou, W.; Xi, Z.; Shen, Y. Structural insight into unique properties of protoporphyrinogen oxidase from Bacillus subtilis (2010), J. Struct. Biol., 170, 76-82.
[Hobbs 2016] Hobbs, C.; Dailey, H.A.; Shepherd, M. The HemQ coprohaem decarboxylase generates reactive oxygen species: implications for the evolution of classical haem biosynthesis (2016), Biochem. J., 473, 3997-4009.
[Hansson 1997] Hansson, M.; Gustafsson, M.C.; Kannangara, C.G.; Hederstedt, L. Isolated Bacillus subtilis HemY has coproporphyrinogen III to coproporphyrin III oxidase activity (1997), Biochim. Biophys. Acta, 1340, 97-104.
[Hansson 1992] Hansson, M.; Hederstedt, L. Cloning and characterization of the Bacillus subtilis hemEHY gene cluster, which encodes protoheme IX biosynthetic enzymes (1992), J. Bacteriol., 174, 8081-8093.
[Hansson 1994] Hansson, M.; Hederstedt, L. Bacillus subtilis HemY is a peripheral membrane protein essential for protoheme IX synthesis which can oxidize coproporphyrinogen III and protoporphyrinogen IX (1994), J. Bacteriol., 176, 5962-5970.
[Lobo 2015] Lobo, S.A.; Scott, A.; Videira, M.A.; Winpenny, D.; Gardner, M.; Palmer, M.J.; Schroeder, S.; Lawrence, A.D.; Parkinson, T.; Warren, M.J.; Saraiva, L.M. Staphylococcus aureus haem biosynthesis: characterisation of the enzymes involved in final steps of the pathway (2015), Mol. Microbiol., 97, 472-487.
[Dailey 2015] Dailey, H.A.; Gerdes, S.; Dailey, T.A.; Burch, J.S.; Phillips, J.D. Noncanonical coproporphyrin-dependent bacterial heme biosynthesis pathway that does not use protoporphyrin (2015), Proc. Natl. Acad. Sci. USA, 112, 2210-2215.
[Klimka 2021] Klimka, A.; Mertins, S.; Nicolai, A.K.; Rummler, L.M.; Higgins, P.G.; Guenther, S.D.; Tosetti, B.; Krut, O.; Kroenke, M. Epitope-specific immunity against Staphylococcus aureus coproporphyrinogen III oxidase (2021), NPJ Vaccines, 6, 11 .
[Yoon 2019] Yoon, J.; Han, Y.; Ahn, Y.O.; Hong, M.K.; Sung, S.K. Characterization of HemY-type protoporphyrinogen IX oxidase genes from cyanobacteria and their functioning in transgenic Arabidopsis (2019), Plant Mol. Biol., 101, 561-574 .
[Surdel 2017] Surdel, M.C.; Horvath, D.J.; Lojek, L.J.; Fullen, A.R.; Simpson, J.; Dutter, B.F.; Salleng, K.J.; Ford, J.B.; Jenkins, J.L.; Nagarajan, R.; Teixeira, P.L.; Albertolle, M.; Georgiev, I.S.; Jansen, E.D.; Sulikowski, G.A.; Lacy, D.B.; Dailey, H.A.; Skaar, E.P. Antibacterial photosensitization through activation of coproporphyrinogen oxidase (2017), Proc. Natl. Acad. Sci. USA, 114, E6652-E6659 .